UBE2N (ubiquitin-conjugating enzyme E2N)
Signalling relations curated in SPIKE. Organism: Homo sapiens.

- Member of: ubc13-uev1a (complex); Ubc13-Rnf8 (complex); HTATIP-UBE2N (complex); UBE2N-UBE2V2 (complex); UBC13-UBE2V2 (complex)
- Upstream: HSPB1 activates (+) the regulation of TRAF6 by UBE2N by physical interaction, acting on UBE2N [Wu 2009, PMID 18950704]
- Upstream: OTUB1 inhibits (-) UBE2N by physical interaction [Blackford 2011, PMID 21130715]
- Downstream: UBE2N activates (+) TRAF2 by ubiquitination [Blackwell 2009, PMID 18981220]
- Downstream: UBE2N activates (+) TRAF6 by ubiquitination [Sabatel 2011, PMID 21872579] [Blackwell 2009, PMID 18981220]
- Downstream: UBE2N activates (+) PCNA by acetylation [Iijima 2008, PMID 18772547]
- Downstream: UBE2N activates (+) H2AX by ubiquitination [Ikura 2007, PMID 17709392]
- Interacts with: UBE2V2 (Y2H) [PMID 17145710]; UBE2V1 [PMID 11057907]; RNF11 (Y2H) [PMID 15231748]; RNF168 (IP) [PMID 18077395]